Organism: Arabidopsis thaliana
Source: AGRIS AtRegNet

Targets (2):
- VND7 (AT1G71930), vascular related NAC-domain protein 7: direct, Taylor-Teeples et al. 2014, PMID 25533953
- PAL4 (AT3G10340), phenylalanine ammonia-lyase 4: direct, PMID 25533953

Regulon: AT5G64220 regulon
Regulator gene: Calmodulin-binding transcription activator protein with CG-1 and Ankyrin domain
